Pathway figure: NLRP3 priming following TLR activation
Paper: Spotlight on the NLRP3 inflammasome pathway. Marine Groslambert, et al. J Inflamm Res. 2018;11:359-374. PMC6161739, Figure 3
Text mining of the figure suggests these Homo sapiens genes: TLR2, TLR4, TLR3, MYD88, IRAK4, IRAK1, FADD, NLRP3

Caption: NLRP3 priming.Notes: Several pathways successively control NLRP3 priming following TLR activation. The early and intermediate non-transcriptional pathways are independent of de novo protein synthesis and rely on post-translational modifications. They are, respectively, engaged by the MyD88 and the TRIF adaptors. Prolonged TLR or cytokine receptor activation prime NLRP3 through NF-κB-dependent transcriptional upregulation of NLRP3 and putative other factors. Both MyD88- and TRIF-dependent signaling drives this late transcriptional priming. All priming pathways depend on mitochondrial ROS.Abbreviations: TLR, Toll-like receptor; ROS, reactive oxygen species; LPS, lipopolysaccharide.
